ICAM4
Organism: Homo sapiens
Protein name: Intercellular adhesion molecule 4

Ligands in cell-cell communication lists:
- ITGA2B+ITGB3: listed by Baccin 2019 (via LIANA)
- ITGA4+ITGB1: listed by Baccin 2019 (via LIANA)
- ITGAV+ITGB3: listed by Baccin 2019 (via LIANA)
- RHAG (Ammonium transporter Rh type A): listed by Baccin 2019 (via LIANA); most lists have ligand and receptor the other way round